queuosine biosynthesis III (queuosine salvage) (MetaCyc pathway; reactions matched in BKMS-react)

- epoxyqueuosine reductase (EC 1.17.99.6) [Escherichia coli K-12 queG; Bacillus subtilis subsp. subtilis str. 168 queG]: queuosine34 in tRNA + acceptor + H2O = epoxyqueuosine34 in tRNA + reduced acceptor
   note: natural substrates, generic, nucleotide
   ids: MetaCyc RXN-12104; BRENDA BR51178
-  (EC 3.2.2.M3): queuosine + H2O = queuine + D-ribose
   note: natural substrates
   ids: MetaCyc RXN-21033
-  (EC 4.3.99.M4): queuine + S-adenosyl-L-methionine = preQ1 + 5'-deoxyadenosine + L-methionine + 2-hydroxycyclopenta-2,4-dien-1-one + H+
   note: This is a hypothetical reaction. While the enzyme was shown to convert |FRAME: QUEUINE| to |FRAME: 7-AMINOMETHYL-7-DEAZAGUANINE|, the identity of the other product has not been verified |CITS: [31481610]|.; natural substrates
   ids: MetaCyc RXN-21034
- S-adenosylmethionine:tRNA ribosyltransferase-isomerase (EC 2.4.99.17) [Escherichia coli K-12 queA; Bacillus subtilis subsp. subtilis str. 168 queA]: S-adenosyl-L-methionine + 7-aminomethyl-7-deazaguanosine34 in tRNA = epoxyqueuosine34 in tRNA + adenine + L-methionine + H+
   note: natural substrates, nucleotide
   ids: MetaCyc RXN0-1342
- tRNA-guanosine34 preQ1 transglycosylase (EC 2.4.2.29) [Escherichia coli K-12 tgt; Bacillus subtilis subsp. subtilis str. 168 tgt]: guanine34 in tRNA + preQ1 = 7-aminomethyl-7-deazaguanosine34 in tRNA + guanine
   note: natural substrates, nucleotide
   ids: MetaCyc RXN0-1321
Gene names in square brackets are Swiss-Prot proteins with that EC number.